Reaction: (S)-lactate + an electron-transfer quinone = an electron-transfer quinol + pyruvate
Mass and charge balanced.
Compounds:
- (S)-lactate (MNXM1371363; chebi:16651), C3H5O3, charge -1, SMILES C[C@H](O)C(=O)[O-]
- an electron-transfer quinone (MNXM2824; metacycM:ETR-Quinones), C6O2*4, charge 0, SMILES [*]C1=C([*])C(=O)C([*])=C([*])C1=O
- an electron-transfer quinol (MNXM162252; metacycM:ETR-Quinols), C6H2O2*4, charge 0, SMILES [*]C1=C([*])C(O)=C([*])C([*])=C1O
- pyruvate (MNXM23; chebi:15361), C3H3O3, charge -1, SMILES CC(=O)C(=O)[O-]

The same reaction in each source database:
- MetaCyc: an electron-transfer quinone + (S)-lactate => an electron-transfer quinol + pyruvate
- ModelSEED: L-Lactate + ETR-Quinones = Pyruvate + ETR-Quinols

Names: lactate oxidation
EC numbers: 1.1.5.M6
Source identifiers: MetaCyc L-LACTDEHYDROGFMN-RXN, ModelSEED rxn47983
MetaNetX MNXR116007
